A biochemical reaction

## Equation
ATP + UDP-N-acetylmuramoyl-L-alanyl-gamma-D-glutamyl-L-lysine + D-Alanyl-D-alanine <=> ADP + Orthophosphate + UDPMurNAc(oyl-L-Ala-D-gamma-Glu-L-Lys-D-Ala-D-Ala)

## Compounds
* ATP (C00002, C10H16N5O13P3)
* ADP (C00008, C10H15N5O10P2)
* Orthophosphate (C00009, H3PO4)
* D-Alanyl-D-alanine (C00993, C6H12N2O3)
* UDPMurNAc(oyl-L-Ala-D-gamma-Glu-L-Lys-D-Ala-D-Ala) (C04702, C40H65N9O26P2)
* UDP-N-acetylmuramoyl-L-alanyl-gamma-D-glutamyl-L-lysine (C05892, C34H55N7O24P2)

## Substrate-product pairs
* ATP / ADP (RC00002)
* D-Alanyl-D-alanine / UDPMurNAc(oyl-L-Ala-D-gamma-Glu-L-Lys-D-Ala-D-Ala) (RC00064)
* UDPMurNAc(oyl-L-Ala-D-gamma-Glu-L-Lys-D-Ala-D-Ala) / UDP-N-acetylmuramoyl-L-alanyl-gamma-D-glutamyl-L-lysine (RC00141)

## Pathways
* Peptidoglycan biosynthesis (map00550)
* Metabolic pathways (map01100)

The reaction described above: UDP-N-acetylmuramoyl-L-alanyl-D-glutamyl-L-lysine:alanyl-D-alanine ligase (ADP-forming)
KEGG reaction R04573

## Enzymes
* UDP-N-acetylmuramoyl-tripeptide---D-alanyl-D-alanine ligase (EC 6.3.2.10)

## Orthologs
* Alr-MurF fusion protein (alr-murF, K01798)
* UDP-N-acetylmuramoyl-tripeptide--D-alanyl-D-alanine ligase (murF, K01929): E. coli murF

## Cross-references
* RHEA: 16088
